Relations of Homo sapiens HLA-DQA2 in Comparative Toxicogenomics Database, through Pathway Commons
This database curates links between chemicals and genes. Its gene-to-gene pairs are inferred by rule, often only because both genes are linked to the same chemical, so the cited papers may not show a direct effect.

HLA-DQA2 is affected by Arsenic [PMID 27838757]; CGP 52608 [PMID 28238834]; S-(1,2-dichlorovinyl)-L-cysteine [PMID 35811015]; benzo[a]pyrene [PMID 27901495]; lipopolysaccharide [PMID 35811015]; perfluorooctanoic acid [PMID 36326898]; propanal [PMID 26079696].
HLA-DQA2 is in a complex with RORA.